The SL biosynthetic pathway
Apoplastic interactions between plants and plant root intruders. Kanako Mitsumasu, et al. Front Plant Sci. 2015;6:617. PMC4536382, F5

The SL biosynthetic pathway. CL is produced from all-trans-β-carotene by three enzymes, D27, CCD7, and CCD8. CL is oxidized by MAX1 into CLA, and then CLA is converted to the methyl ester derivative, MeCLA, in Arabidopsis. CLA is converted to strigolactones such as ent-2′-epi-5-deoxystrigol in rice. In addition, one of the MAX1 homologs in rice, Os01g0700900, can catalyze the conversion from CL to ent-2′-epi-5-deoxystrigol by a single enzymatic reaction. Ent-2′-epi-5-deoxystrigol might be converted into other SLs. Blue, red, green, and orange letters indicate genes of rice, Arabidopsis, pea, and petunia, respectively.

Candidate Homo sapiens genes, from OCR of the figure and alias matching: ALDH3A2
